5-ribofuranosylpicolinamide adenine dinucleotide
Homo sapiens, Comparative Toxicogenomics Database, MeSH C089789

Effects on cell and tissue processes:
- [epigallocatechin gallate affects regulation of cellular metabolic process] which results in decreased abundance of 5-ribofuranosylpicolinamide adenine dinucleotide, in HT29 Cells (PMID 32512070)
